EC 2.4.1.44: lipopolysaccharide 3-alpha-galactosyltransferase (BRENDA)
Reaction: UDP-alpha-D-galactose + lipopolysaccharide = UDP + 3-alpha-D-galactosyl-[lipopolysaccharide glucose]
Class: Transferases > Glycosyltransferases > Hexosyltransferases
Synonyms: galactosyltransferase, lipopolysaccharide alpha, 3-, galactosyltransferase, uridine diphosphogalactose-lipopolysaccharide alpha,3-, UDP-galactose:lipopolysaccharide alpha,3-galactosyltransferase, UDP-galactose:polysaccharide galactosyltransferase, uridine diphosphate galactose:lipopolysaccharide alpha-3-galactosyltransferase, uridine diphosphogalactose-lipopolysaccharide alpha,3-galactosyltransferase
MetaCyc pathways: lipid A-core biosynthesis (Salmonella)

Protein in Salmonella enterica subsp. enterica serovar Typhimurium: G-30A [Endo 1969]; LT2 [Muller 1972]
Natural substrates and products in Salmonella enterica subsp. enterica serovar Typhimurium: UDP-galactose + lipopolysaccharide => UDP + 1,3-alpha-D-galactosyl-lipopolysaccharide (transfers D-galactosyl residues to D-glucose in the partially completed core of lipopolysaccharide) [Endo 1969, Muller 1972]; UDP-galactose + lipopolysaccharide => UDP + 1,3-alpha-D-galactosyl-lipopolysaccharide (catalyzes one of the reactions involved in biosynthesis of cell envelope lipopolysaccharide of the organism) [Endo 1969]
Substrates and products in Salmonella enterica subsp. enterica serovar Typhimurium: UDP-galactose + lipopolysaccharide => UDP + 1,3-alpha-D-galactosyl-lipopolysaccharide (lipopolysaccharides: lacking the alpha-3-galactosyl residue of the core lipopolysaccharide, from Salmonella typhimurium strains G-30 and SL1060) [Endo 1969]; UDP-galactose + lipopolysaccharide => UDP + 1,3-alpha-D-galactosyl-lipopolysaccharide (highly specific for UDPgalactose) [Endo 1969]; UDP-galactose + lipopolysaccharide => UDP + 1,3-alpha-D-galactosyl-lipopolysaccharide [Muller 1972]
Metals and ions in Salmonella enterica subsp. enterica serovar Typhimurium: CaCl2 (no activity in absence of divalent cations, 20% of the activation with MgCl2) [Endo 1969]; MgCl2 (no activity in absence of divalent cations, highest activity with MgCl2) [Endo 1969]; MnCl2 (no activity in absence of divalent cations, 20% of the activation with MgCl2) [Endo 1969]
Activators (+) in Salmonella enterica subsp. enterica serovar Typhimurium: Phospholipid (required for activity) [Endo 1969, Muller 1972]; Phospholipid (effect on several strains, overview) [Endo 1969]; Phospholipid (phosphatidylethanolamine most effective) [Muller 1972]
Inhibitors (-) in Salmonella enterica subsp. enterica serovar Typhimurium: Nonsubstrate lipopolysaccharide (competitive, Salmonella typhimurium SL1032, TV119, LT2 lipopolysaccharides; effect on several strains, overview) [Endo 1969]
KM in Salmonella enterica subsp. enterica serovar Typhimurium: 0.074 mM for UDP-galactose [Endo 1969]
Specific activity in Salmonella enterica subsp. enterica serovar Typhimurium: several bacterial strains, overview [Endo 1969]; 0.00048 µmol/min/mg (supernatant fraction) [Endo 1969]; 0.0015 µmol/min/mg (purified enzyme) [Endo 1969]; 0.00284 µmol/min/mg (purified enzyme) [Muller 1972]
Localisation in Salmonella enterica subsp. enterica serovar Typhimurium: membrane (bound) [Muller 1972]
Post-translational modification in Salmonella enterica subsp. enterica serovar Typhimurium: unidentified lipid-soluble component which contains no phosphorus is bound to the enzyme, it causes aggregation of the enzyme, but no role of the lipid in enzyme reaction has yet been established [Endo 1969]
pH optimum in Salmonella enterica subsp. enterica serovar Typhimurium: 8.5-9 [Endo 1969]
Temperature optimum in Salmonella enterica subsp. enterica serovar Typhimurium: 37 °C (assay at) [Endo 1969]
pH stability in Salmonella enterica subsp. enterica serovar Typhimurium: 8.5 (4°C, several days, inactivation) [Endo 1969]
Stability in Salmonella enterica subsp. enterica serovar Typhimurium: one cycle of freezing and thawing causes marked loss of activity [Endo 1969]
Storage in Salmonella enterica subsp. enterica serovar Typhimurium: 4°C, pH 6.8, 0.02-0.04 mg/ml protein, stable for at least 1 month [Endo 1969]
Purification in Salmonella enterica subsp. enterica serovar Typhimurium: partial [Muller 1972]

Protein in Salmonella enterica subsp. enterica serovar Typhimurium G-30A: G-30A [Endo 1969]
Natural substrates and products in Salmonella enterica subsp. enterica serovar Typhimurium G-30A: UDP-galactose + lipopolysaccharide => UDP + 1,3-alpha-D-galactosyl-lipopolysaccharide (transfers D-galactosyl residues to D-glucose in the partially completed core of lipopolysaccharide) [Endo 1969]; UDP-galactose + lipopolysaccharide => UDP + 1,3-alpha-D-galactosyl-lipopolysaccharide (catalyzes one of the reactions involved in biosynthesis of cell envelope lipopolysaccharide of the organism) [Endo 1969]
Substrates and products in Salmonella enterica subsp. enterica serovar Typhimurium G-30A: UDP-galactose + lipopolysaccharide => UDP + 1,3-alpha-D-galactosyl-lipopolysaccharide (lipopolysaccharides: lacking the alpha-3-galactosyl residue of the core lipopolysaccharide, from Salmonella typhimurium strains G-30 and SL1060) [Endo 1969]; UDP-galactose + lipopolysaccharide => UDP + 1,3-alpha-D-galactosyl-lipopolysaccharide (highly specific for UDPgalactose) [Endo 1969]

Protein in Klebsiella pneumoniae: studied in [Kelly 2019]
Natural substrates and products in Klebsiella pneumoniae: UDP-alpha-D-galactose + lipopolysaccharide -> UDP + 3-alpha-D-galactosyl-[lipopolysaccharide glucose] [Kelly 2019]
Function in Klebsiella pneumoniae: physiological function (WbbY possesses two glycosyltransferase catalytic sites solely responsible for O1 antigen polymerization and forming a complex with the O2a glycosyltransferase WbbM. The C-terminal WbbY domain is a UDP-galactopyranoside-dependent GT-A galactosyltransferase adding beta-(1-3)-linked D-galalctopyranoside, whereas the WbbY N-terminus includes a GT-B enzyme adding alpha-(1-3)-linked D-galactofuranoside. These activities build the O1 antigen on a terminal galactopyranoside in the O2a domain) [Kelly 2019]
Cloning in Klebsiella pneumoniae: expression in Escherichia coli [Kelly 2019]
Names used in Klebsiella pneumoniae: Wbby [Kelly 2019]

Protein in Escherichia coli: unsaturated fatty acid auxotrophs [Beacham 1973]
Natural substrates and products in Escherichia coli: UDP-galactose + lipopolysaccharide => UDP + 1,3-alpha-D-galactosyl-lipopolysaccharide (reaction in vivo is very sensitive to subtle changes in the fatty acid structure of the membrane phospholipid) [Beacham 1973]
Substrates and products in Escherichia coli: UDP-galactose + lipopolysaccharide => UDP + 1,3-alpha-D-galactosyl-lipopolysaccharide [Beacham 1973]

Natural substrates and products in Salmonella enterica subsp. enterica serovar Typhimurium G30A: UDP-galactose + lipopolysaccharide => UDP + 1,3-alpha-D-galactosyl-lipopolysaccharide (transfers D-galactosyl residues to D-glucose in the partially completed core of lipopolysaccharide) [Muller 1972]
Substrates and products in Salmonella enterica subsp. enterica serovar Typhimurium G30A: UDP-galactose + lipopolysaccharide => UDP + 1,3-alpha-D-galactosyl-lipopolysaccharide [Muller 1972]

References:
[Endo 1969] Endo, A.; Rothfield, L. Studies of a phospholipid-requiring bacterial enzyme. I. Purification and properties of uridine diphosphate galactose: lipopolysaccharide alpha-3-galactosyl transferase (1969), Biochemistry, 8, 3500-3507.
[Muller 1972] Muller, E.; Hinckley, A.; Rothfield, L. Studies of phospholipid-requiring bacterial enzymes. III. Purification and properties of uridine diphosphate glucose:lipopolysaccharide glucosyltransferase I (1972), J. Biol. Chem., 247, 2614-2622.
[Beacham 1973] Beacham, I.R.; Silbert, D.F. Studies on the uridine diphosphate-galactose: lipopolysaccharide galactosyltransferase reaction using a fatty acid mutant of Escherichia coli (1973), J. Biol. Chem., 248, 5310-5318.
[Kelly 2019] Kelly, S.D.; Clarke, B.R.; Ovchinnikova, O.G.; Sweeney, R.P.; Williamson, M.L.; Lowary, T.L.; Whitfield, C. Klebsiella pneumoniae O1 and O2ac antigens provide prototypes for an unusual strategy for polysaccharide antigen diversification (2019), J. Biol. Chem., 294, 10863-10876 .